Pathway figure: Interactions between membrane–lipid metabolism, APP processing and Beta-secretase (BACE) activity, cholesterol uptake/efflux and cell cycle regulation
Paper: Transcritpional Effects of S100B on Neuroblastoma Cells: Perturbation of Cholesterol Homeostasis and Interference on the Cell Cycle. C. Bernardini, et al. Gene Expr. 2010;14(6):345-359. PMC6042022, F7
Text mining of the figure suggests these Homo sapiens genes: S100B, APP, APOE, BACE1, ABCG1, LDLR, CKS2, PERP, CDK2, PLK1

Caption: Interactions between membrane–lipid metabolism, APP processing and β-secretase (BACE) activity, cholesterol uptake/efflux and cell cycle regulation. Upregulated genes appear in red boxes, downregulated genes in green boxes. Biosynthesis of endogenous cholesterol is inhibited (broken arrows) as genes coding for critical enzymes in this pathway, including Seladin-1, are downregulated. Aβ peptide channel-forming activity, allowed by cholesterol depletion in this model, could increase calcium influx (left upper corner of the image). Exogenous cholesterol uptake (APOA4, APOE, LDLR) is downregulated while ABCG1, responsible of cholesterol efflux from cells, is upregulated. As a result of gene regulation observed in this experimental model, the amyloidogenic cleavage of APP seemed to be inhibited. Inside the nucleus, the modulation of genes involved in cell cycle regulation and apoptosis led to both G1/S and G2/M arrest, resulting in the inhibition of proliferation (see text for details). ECS, extracellular space; ER, endoplasmic reticulum.
